One subsystem of hanpo-GEM, a genome-scale metabolic model of Ogataea polymorpha: 5 reactions and 9 genes.

1. adenylate cyclase, EC 4.6.1.1
   ATP -> 3',5'-cyclic AMP + diphosphate  (cytoplasm)
   Genes: Hanpo2_101505
   KEGG R00089

2. D-fructose transport
   D-fructose [extracellular] + H+ [extracellular] -> D-fructose [cytoplasm] + H+ [cytoplasm]
   Genes: Hanpo2_13736 or Hanpo2_94217

3. D-galactose transport
   D-galactose [extracellular] + H+ [extracellular] -> D-galactose [cytoplasm] + H+ [cytoplasm]
   Genes: Hanpo2_13736 or Hanpo2_15486 or Hanpo2_15983 or Hanpo2_17297 or Hanpo2_17416 or Hanpo2_77931 or Hanpo2_94217

4. D-mannose transport
   D-mannose [extracellular] + H+ [extracellular] -> D-mannose [cytoplasm] + H+ [cytoplasm]
   Genes: Hanpo2_13736 or Hanpo2_94217

5. glucose transport
   D-glucose [extracellular] -> D-glucose [cytoplasm]
   Genes: Hanpo2_13736 or Hanpo2_15361 or Hanpo2_15486 or Hanpo2_15983 or Hanpo2_17297 or Hanpo2_17416 or Hanpo2_77931 or Hanpo2_94217
   Evidence: PMID 10618490

Subsystem: Meiosis - yeast